Organism: Maridesulfovibrio salexigens (strain ATCC 14822 / DSM 2638 / NCIMB 8403 / VKM B-1763) (Desulfovibrio salexigens)

Sub-pathway: (R)-pantothenate from (R)-pantoate and beta-alanine
Step 1 of 1: Pantothenate synthetase, gene panC (Desal_1279), UniProt C6C1U6, EC 6.3.2.1
  (R)-pantoate + beta-alanine + ATP = (R)-pantothenate + AMP + diphosphate + H(+) [RHEA:10912]
  Location: Cytoplasm
  Function: Catalyzes the condensation of pantoate with beta-alanine in an ATP-dependent reaction via a pantoyl-adenylate intermediate.
  Evidence for the pathway: by sequence model

Pathway: (R)-pantothenate biosynthesis (cofactor biosynthesis) in Maridesulfovibrio salexigens (strain ATCC 14822 / DSM 2638 / NCIMB 8403 / VKM B-1763) (Desulfovibrio salexigens).
